Fatty Acids, Nonesterified (part 1 of 2)
Mus musculus, Comparative Toxicogenomics Database, MeSH D005230

Fatty Acids, Nonesterified results in decreased expression of protein:
- Cpt1a, Igfbp1, Ppara, Ppargc1a, Sdhb, Tfam (PMID 39047806)

Fatty Acids, Nonesterified results in increased expression of protein:
- Il1b, Il6, Tnf (PMID 39059604)
- Atf6 (PMID 23527285)

Fatty Acids, Nonesterified results in increased expression of mRNA:
- Cyp2b9, Cyp3a16, Cyp4a14 (PMID 12130701)
- Lyrm1 (PMID 22110480)

Fatty Acids, Nonesterified results in decreased expression of mRNA:
- CYP2C22, Cyp2c29, Cyp2c40 (PMID 12130701)

Fatty Acids, Nonesterified results in increased phosphorylation of protein:
- Eif2ak3, Ern1 (PMID 23527285)

Interactions in context:
- [BRL 37344 binds to and results in increased activity of ADRB3 protein] which results in increased abundance of Fatty Acids, Nonesterified (PMID 20930473)
- Clofibrate inhibits the reaction [[Fatty Acids, Nonesterified binds to ALB protein] which results in decreased expression of BCL2L1 protein] (PMID 21338618)
- Clofibrate inhibits the reaction [[Fatty Acids, Nonesterified binds to ALB protein] which results in decreased expression of BCL2 protein] (PMID 21338618)
- Clofibrate inhibits the reaction [[Fatty Acids, Nonesterified binds to ALB protein] which results in decreased expression of CAT protein] (PMID 21338618)
- Clofibrate inhibits the reaction [[Fatty Acids, Nonesterified binds to ALB protein] which results in decreased expression of PPARA mRNA] (PMID 21338618)
- Clofibrate inhibits the reaction [[Fatty Acids, Nonesterified binds to ALB protein] which results in decreased expression of SOD1 protein] (PMID 21338618)
- Clofibrate inhibits the reaction [[Fatty Acids, Nonesterified binds to ALB protein] which results in increased abundance of Fatty Acids, Nonesterified] (PMID 21338618)
- Clofibrate inhibits the reaction [[Fatty Acids, Nonesterified binds to ALB protein] which results in increased expression of ICAM1 mRNA] (PMID 21338618)
- Clofibrate inhibits the reaction [[Fatty Acids, Nonesterified binds to ALB protein] which results in increased expression of PTGS2 mRNA] (PMID 21338618)
- Clofibrate inhibits the reaction [[Fatty Acids, Nonesterified binds to ALB protein] which results in increased expression of TNF mRNA] (PMID 21338618)
- Clofibrate promotes the reaction [[Fatty Acids, Nonesterified binds to ALB protein] which results in increased expression of NFKBIA mRNA] (PMID 21338618)
- Clofibrate promotes the reaction [PPARA protein results in decreased susceptibility to [Fatty Acids, Nonesterified binds to ALB protein]] (PMID 21338618)
- [Fatty Acids, Nonesterified binds to ALB protein] which results in decreased expression of BCL2L1 protein (PMID 21338618)
- [Fatty Acids, Nonesterified binds to ALB protein] which results in decreased expression of BCL2 protein (PMID 21338618)
- [Fatty Acids, Nonesterified binds to ALB protein] which results in decreased expression of CAT protein (PMID 21338618)
- [Fatty Acids, Nonesterified binds to ALB protein] which results in decreased expression of GPX1 protein (PMID 21338618)
- [Fatty Acids, Nonesterified binds to ALB protein] which results in decreased expression of PPARA mRNA (PMID 21338618)
- [Fatty Acids, Nonesterified binds to ALB protein] which results in decreased expression of SOD1 protein (PMID 21338618)
- [Fatty Acids, Nonesterified binds to ALB protein] which results in decreased expression of SOD2 protein (PMID 21338618)
- [Fatty Acids, Nonesterified binds to ALB protein] which results in increased abundance of Fatty Acids, Nonesterified (PMID 21338618)
- [Fatty Acids, Nonesterified binds to ALB protein] which results in increased expression of ICAM1 mRNA (PMID 21338618)
- [Fatty Acids, Nonesterified binds to ALB protein] which results in increased expression of NFKBIA mRNA (PMID 21338618)
- [Fatty Acids, Nonesterified binds to ALB protein] which results in increased expression of PTGS2 mRNA (PMID 21338618)
- [Fatty Acids, Nonesterified binds to ALB protein] which results in increased expression of TNF mRNA (PMID 21338618)
- PPARA protein results in decreased susceptibility to [Fatty Acids, Nonesterified binds to ALB protein] (PMID 21338618)
- ANGPTL4 protein results in increased abundance of Fatty Acids, Nonesterified (PMID 19805517)
- CAPN2 protein affects the reaction [Fatty Acids, Nonesterified results in increased activity of CASP12 protein] (PMID 23527285)
- CAPN2 protein affects the reaction [Fatty Acids, Nonesterified results in increased activity of CASP3 protein] (PMID 23527285)
- CAPN2 protein affects the reaction [Fatty Acids, Nonesterified results in increased expression of DDIT3 protein] (PMID 23527285)
- Fatty Acids, Nonesterified results in increased cleavage of and results in increased activity of CASP3 protein (PMID 23527285)
- dorsomorphin inhibits the reaction [salvianolic acid A inhibits the reaction [Fatty Acids, Nonesterified results in decreased expression of CPT1A protein]] (PMID 39047806)
- IGFBP1 protein affects the reaction [salvianolic acid A inhibits the reaction [Fatty Acids, Nonesterified results in decreased expression of CPT1A protein]] (PMID 39047806)
- salvianolic acid A inhibits the reaction [Fatty Acids, Nonesterified results in decreased expression of CPT1A protein] (PMID 39047806)
- [Orlistat results in decreased activity of FASN protein] which affects the abundance of Fatty Acids, Nonesterified (PMID 21213365)
- FGF19 protein affects the reaction [NR1H4 protein affects the abundance of Fatty Acids, Nonesterified] (PMID 22130247)
- FGF19 protein results in decreased abundance of Fatty Acids, Nonesterified (PMID 22130247)
- [Fatty Acids, Nonesterified co-treated with Glucose] results in increased expression of GPT protein (PMID 39059604)
- jujuboside A inhibits the reaction [[Fatty Acids, Nonesterified co-treated with Glucose] results in increased expression of GPT protein] (PMID 39059604)
- [MK 6892 binds to and results in increased activity of HCAR2 protein] which results in decreased abundance of Fatty Acids, Nonesterified (PMID 20184326)
- [Niacin binds to and results in increased activity of HCAR2 protein] which results in decreased abundance of Fatty Acids, Nonesterified (PMID 12563315)
- [Tetrazoles analog binds to and results in increased activity of HCAR2 protein] which results in decreased abundance of Fatty Acids, Nonesterified (PMID 20363624)
- dorsomorphin inhibits the reaction [salvianolic acid A inhibits the reaction [Fatty Acids, Nonesterified results in decreased expression of IGFBP1 protein]] (PMID 39047806)
- salvianolic acid A inhibits the reaction [Fatty Acids, Nonesterified results in decreased expression of IGFBP1 protein] (PMID 39047806)
- Glucose promotes the reaction [Fatty Acids, Nonesterified results in increased expression of IL1B protein] (PMID 39059604)
- jujuboside A inhibits the reaction [Glucose promotes the reaction [Fatty Acids, Nonesterified results in increased expression of IL1B protein]] (PMID 39059604)
- Fatty Acids, Nonesterified promotes the reaction [Glucose results in increased expression of IL6 protein] (PMID 39059604)
- jujuboside A inhibits the reaction [Fatty Acids, Nonesterified promotes the reaction [Glucose results in increased expression of IL6 protein]] (PMID 39059604)
- Fatty Acids, Nonesterified promotes the reaction [PPARD protein binds to LPIN2 enhancer] (PMID 19805517)
- NFE2L2 protein affects the reaction [Ethanol results in increased abundance of Fatty Acids, Nonesterified] (PMID 22627062)
- NOS3 gene mutant form results in increased abundance of Fatty Acids, Nonesterified (PMID 12947532)
- NR1H4 protein affects the abundance of Fatty Acids, Nonesterified (PMID 22130247)
- NR5A2 gene mutant form results in increased abundance of Fatty Acids, Nonesterified (PMID 29515023)
- Fatty Acids, Nonesterified promotes the reaction [STIM1 protein binds to ORAI1 protein] (PMID 23527285)
- [Fenofibrate binds to and results in increased activity of PPARA protein] which affects the abundance of Fatty Acids, Nonesterified (PMID 18356826)
- [pirinixic acid binds to and results in increased activity of PPARA protein] which affects the abundance of Fatty Acids, Nonesterified (PMID 18356826)
- PPARA protein affects the abundance of Fatty Acids, Nonesterified (PMID 20854792)
- salvianolic acid A inhibits the reaction [Fatty Acids, Nonesterified results in decreased expression of PPARA protein] (PMID 39047806)
- Fatty Acids, Nonesterified promotes the reaction [PPARD protein binds to ST3GAL5 enhancer] (PMID 19805517)
- salvianolic acid A inhibits the reaction [Fatty Acids, Nonesterified results in decreased expression of PPARGC1A protein] (PMID 39047806)
- dorsomorphin inhibits the reaction [salvianolic acid A inhibits the reaction [Fatty Acids, Nonesterified results in decreased expression of SDHB protein]] (PMID 39047806)
- salvianolic acid A inhibits the reaction [Fatty Acids, Nonesterified results in decreased expression of SDHB protein] (PMID 39047806)
- salvianolic acid A inhibits the reaction [Fatty Acids, Nonesterified results in decreased expression of TFAM protein] (PMID 39047806)
- Fatty Acids, Nonesterified promotes the reaction [Glucose results in increased expression of TNF protein] (PMID 39059604)
- jujuboside A inhibits the reaction [Fatty Acids, Nonesterified promotes the reaction [Glucose results in increased expression of TNF protein]] (PMID 39059604)
- TNF protein results in increased secretion of Fatty Acids, Nonesterified (PMID 28882574)

Effects on cell and tissue processes:
- Fatty Acids, Nonesterified results in increased apoptotic process, in Insulin-Secreting Cells, Cell Line (PMID 17194744)
- T0901317 promotes the reaction [Fatty Acids, Nonesterified results in increased apoptotic process], in Insulin-Secreting Cells, Cell Line (PMID 17194744)
- [Glucose co-treated with Fatty Acids, Nonesterified] affects cholesterol metabolic process, in Hepatocytes, Cell Line, Transformed (PMID 39059604)
- [[Glucose co-treated with Fatty Acids, Nonesterified] affects cholesterol metabolic process] which results in increased abundance of Cholesterol, in Hepatocytes, Cell Line, Transformed (PMID 39059604)
- jujuboside A inhibits the reaction [[[Glucose co-treated with Fatty Acids, Nonesterified] affects cholesterol metabolic process] which results in increased abundance of Cholesterol], in Hepatocytes, Cell Line, Transformed (PMID 39059604)
- [3,4,5,3',4'-pentachlorobiphenyl results in decreased cytosolic lipolysis] which results in decreased secretion of Fatty Acids, Nonesterified, in 3T3-L1 Cells, Adipocytes (PMID 33026256)
- [[Coconut Oil results in increased abundance of Fatty Acids] which affects fatty acid biosynthetic process] which results in increased abundance of Fatty Acids, Nonesterified, in Plasma (PMID 31672515)
- [Fructose affects fatty acid biosynthetic process] which results in increased abundance of Fatty Acids, Nonesterified, in Plasma (PMID 31672515)
- [[Olive Oil results in increased abundance of Fatty Acids, Monounsaturated] which affects fatty acid biosynthetic process] which results in increased abundance of Fatty Acids, Nonesterified, in Plasma (PMID 31672515)
- [Sodium Glutamate results in increased fatty acid catabolic process] which results in increased abundance of Fatty Acids, Nonesterified, in Heart (PMID 18048028)
- [Sodium Glutamate results in increased fatty acid catabolic process] which results in increased abundance of Fatty Acids, Nonesterified, in Muscle, Skeletal (PMID 18048028)
- 5-(3-methoxy-5-(4-methoxystyryl)phenoxy)-2,2-dimethylpentanoic acid analog inhibits the reaction [[Dietary Fats results in decreased fatty acid homeostasis] which results in increased abundance of Fatty Acids, Nonesterified], in Liver (PMID 30745416)
- 5-(3-methoxy-5-(4-methoxystyryl)phenoxy)-2,2-dimethylpentanoic acid analog inhibits the reaction [[[Methionine deficiency co-treated with Choline deficiency] results in decreased fatty acid homeostasis] which results in increased abundance of Fatty Acids, Nonesterified], in Liver (PMID 30745416)
- 7,14-dihydroxydocosa-4,8,10,12,16,19-hexaenoic acid inhibits the reaction [[Dietary Fats results in decreased fatty acid homeostasis] which results in increased abundance of Fatty Acids, Nonesterified], in Serum (PMID 29414781)
- [[Dietary Fats co-treated with Streptozocin] results in decreased fatty acid homeostasis] which results in increased abundance of Fatty Acids, Nonesterified, in Liver (PMID 33812996)
- [[Dietary Fats co-treated with Streptozocin] results in decreased fatty acid homeostasis] which results in increased abundance of Fatty Acids, Nonesterified, in Plasma (PMID 33812996)
- Dietary Fats inhibits the reaction [[perfluorooctane sulfonic acid results in decreased fatty acid homeostasis] which results in decreased abundance of Fatty Acids, Nonesterified], in Liver (PMID 32979393)
- [Dietary Fats results in decreased fatty acid homeostasis] which results in decreased abundance of Fatty Acids, Nonesterified, in Liver (PMID 32979393)
- [Dietary Fats results in decreased fatty acid homeostasis] which results in increased abundance of Fatty Acids, Nonesterified, in Serum (PMID 29414781)
- [Dietary Fats results in decreased fatty acid homeostasis] which results in increased abundance of Fatty Acids, Nonesterified, in Liver (PMID 30745416)
- [[Estrogens deficiency results in increased susceptibility to [Dietary Fats co-treated with Dietary Sucrose]] which results in decreased fatty acid homeostasis] which results in increased abundance of Fatty Acids, Nonesterified, in Serum (PMID 29175711)
- [[Methionine deficiency co-treated with Choline deficiency] results in decreased fatty acid homeostasis] which results in increased abundance of Fatty Acids, Nonesterified, in Liver (PMID 30745416)
- NUS1 protein inhibits the reaction [[[Dietary Fats co-treated with Streptozocin] results in decreased fatty acid homeostasis] which results in increased abundance of Fatty Acids, Nonesterified], in Liver (PMID 33812996)
- NUS1 protein inhibits the reaction [[[Dietary Fats co-treated with Streptozocin] results in decreased fatty acid homeostasis] which results in increased abundance of Fatty Acids, Nonesterified], in Plasma (PMID 33812996)
- obeticholic acid inhibits the reaction [[Dietary Fats results in decreased fatty acid homeostasis] which results in increased abundance of Fatty Acids, Nonesterified], in Liver (PMID 30745416)
- obeticholic acid inhibits the reaction [[[Methionine deficiency co-treated with Choline deficiency] results in decreased fatty acid homeostasis] which results in increased abundance of Fatty Acids, Nonesterified], in Liver (PMID 30745416)
- [perfluorooctane sulfonic acid results in decreased fatty acid homeostasis] which results in decreased abundance of Fatty Acids, Nonesterified, in Liver (PMID 32979393)
- [puag-haad results in increased fatty acid homeostasis] which results in decreased abundance of Fatty Acids, Nonesterified, in Serum (PMID 30577593)
- Resveratrol inhibits the reaction [[Dietary Fats results in decreased fatty acid homeostasis] which results in increased abundance of Fatty Acids, Nonesterified], in Liver (PMID 30745416)
- Resveratrol inhibits the reaction [[[Methionine deficiency co-treated with Choline deficiency] results in decreased fatty acid homeostasis] which results in increased abundance of Fatty Acids, Nonesterified], in Liver (PMID 30745416)
- [[Air Pollutants results in increased abundance of Particulate Matter] which affects fatty acid metabolic process] which results in decreased abundance of Fatty Acids, Nonesterified, in Liver (PMID 36858098)
- [Amiodarone affects fatty acid metabolic process] which results in increased abundance of Fatty Acids, Nonesterified, in Serum (PMID 34259586)
- [Amiodarone affects fatty acid metabolic process] which results in increased abundance of Fatty Acids, Nonesterified, in Liver (PMID 34259586)
- [[APOE protein affects the susceptibility to Dietary Fats] which affects fatty acid metabolic process] which affects the abundance of Fatty Acids, Nonesterified, in Serum (PMID 32976958)
